Phosphoinositide 3-Kinase Signaling in Intestinal Inflammation
The Role of Phosphoinositide 3-Kinase Signaling in Intestinal Inflammation. Catherine M. Cahill, et al. J Signal Transduct. 2012;2012:358476. PMC3337621, F2

(a). PI3-kinase/AKT/GSK3β pathway control of pro- and anti-inflammatory cytokine production in innate immune cells determines the balance of Th1 and Th2 immune responses. Plextrin homology (PH) domain containing kinases, PDK, and AKT are recruited to the plasma membrane and bind to PIP3. PDK phosphorylates AKT on Thr308 in the activation loop, and this is followed by Ser473 phosphorylation. For MyD88-dependent signaling, TLR-mediated inhibition of GSK3, via AKT phosphorylation of its Ser 9 residue leads to increases in DNA binding of cAmp response element binding protein 1 (CREB), which displaces the coactivator CBP from NFκB. The increased CREB activity leads to production of the anti-inflammatory cytokine IL-10 (Th2 cytokine) and lowered IL-12 production. Inhibition of PI3-K via dephosphorylation of PIP3 by the phosphatase PTEN enables GSK3 to remain active to inhibit transcription factors such as cJun and CREB thereby decreasing IL-10, increasing NFκB-mediated IL-12 expression, and enhancing Th1 responses. (b) lamina propria T (LPT) cells are hyporesponsive to TCR stimulation and use the alternative CD-2 pathway. PI3-kinase AKT/GSK3β pathway downstream of CD-2 likely targets the AP-1 and NFAT sites on the IL-2 promoter. The activity of the PIP3 phosphatase, PTEN is likely reduced in LPT cells due to the increased thioredoxin (TrX1) in these cells. Multiple TCR stimulation of LPT cells has been reported to induce FOXP3/IL-10 producing immunosuppressive Treg cells []. (c) PI3-kinase-dependent pathways to IL-6 gene transcription in response to IL-1 in Caco-2 intestinal epithelial cells. IL-1 binding to the IL-1R1 increases its affinity for the co-receptor, the IL-1 receptor accessory protein (IL-1RAcP). Formation of the signaling module containing the MyD88 adaptor protein together with phosphorylated IRAK (interleukin-1 receptor-associated kinase) and TRAF-6 (TNF receptor-associated factor) is essential for PI3-K recruitment and AKT activation. The TAK1 (TGFβ activated kinase) signaling module is likely a separate parallel pathway to NFκB activation. We identified 2 separate pathways to the induction of IL-6 transcription in response to IL-1, the first is a novel IKKα-dependent pathway involving phosphorylation of the T23 residue on IKKα, upstream of AP-1 (activator protein 1) activation, and the second is an AKT-dependent activation of NFκB, likely via phosphorylation of the p65 subunit [].

Candidate Homo sapiens genes, from OCR of the figure and alias matching: CD28, CD2, PTEN, FOXP3, IL6, PI3, MYD88, MAL
Candidate Mus musculus genes, from OCR of the figure and alias matching: Cd28, Cd2, Pten, Foxp3, Il6, Myd88, Mal
